# 5'-methylthioadenosine/S-adenosylhomocysteine nucleosidase (gene MTNN, UniProt Q4L6V0, HMDBP12338); also called MTA/SAH nucleosidase, MTAN, 5'-deoxyadenosine nucleosidase, 5'-methylthioadenosine nucleosidase, S-adenosylhomocysteine nucleosidase, DOA nucleosidase, dAdo nucleosidase, MTA nucleosidase, AdoHcy nucleosidase, SAH nucleosidase, SRH nucleosidase

Organism: Staphylococcus haemolyticus JCSC1435
EC: 3.2.2.9
Specific function: Catalyzes the irreversible cleavage of the glycosidic bond in both 5'-methylthioadenosine (MTA) and S-adenosylhomocysteine (SAH/AdoHcy) to adenine and the corresponding thioribose, 5'-methylthioribose and S-ribosylhomocysteine, respectively. Also cleaves 5'-deoxyadenosine, a toxic by-product of radical S-adenosylmethionine (SAM) enzymes, into 5-deoxyribose and adenine.
Domains: PNP_UDP_1 (PF01048)

## Associated metabolites
5-Deoxy-D-ribose

## Pathways
Biosynthesis of amino acids (map01230); Cysteine and methionine metabolism (map00270); L-methionine biosynthesis via salvage pathway

## Gene Ontology
Biological process: nucleoside catabolic process; L-methionine salvage from S-adenosylmethionine; L-methionine salvage from methylthioadenosine
Molecular function: adenosylhomocysteine nucleosidase activity; methylthioadenosine nucleosidase activity

## References
PMID 16237012